Primary bile acid biosynthesis (KEGG pathway; reactions matched in BKMS-react)

1. chenodeoxycholoyltaurine + H2O = chenodeoxycholate + taurine
   enzyme: choloylglycine hydrolase (EC 3.5.1.24); chenodeoxycholoyltaurine hydrolase (EC 3.5.1.74)
   note: natural substrates
   ids: KEGG R03977; MetaCyc CHENODEOXYCHOLOYLTAURINE-HYDROLASE-RXN; BRENDA BR22711
2. cholest-5-ene-3beta,7alpha-diol + NAD+ = 7alpha-hydroxycholest-4-en-3-one + NADH + H+
   enzyme: 3beta-hydroxy-DELTA5-steroid dehydrogenase (EC 1.1.1.145) [Homo sapiens HSD3B1, HSD3B2; Mus musculus Hsd3b1, Hsd3b2, Hsd3b3, Hsd3b6]; cholest-5-ene-3beta,7alpha-diol 3beta-dehydrogenase (EC 1.1.1.181) [Homo sapiens HSD3B7; Mus musculus Hsd3b7]
   note: NADP+ ( see R04264); natural substrates
   ids: KEGG R04263; MetaCyc 1.1.1.181-RXN; SABIO-RK 9288; BRENDA BR29239
3. (24R,25R)-3alpha,7alpha,12alpha,24-tetrahydroxy-5beta-cholestanoyl-CoA = (24E)-3alpha,7alpha,12alpha-trihydroxy-5beta-cholest-24-enoyl-CoA + H2O
   enzyme: 3alpha,7alpha,12alpha-trihydroxy-5beta-cholest-24-enoyl-CoA hydratase (EC 4.2.1.107) [Homo sapiens HSD17B4; Mus musculus Hsd17b4]; enoyl-CoA hydratase 2 (EC 4.2.1.119) [Homo sapiens HSD17B4; Mus musculus Hsd17b4; Saccharomyces cerevisiae S288C FOX2; Arabidopsis thaliana ECH2]
   note: natural substrates
   ids: KEGG R04813; MetaCyc 4.2.1.107-RXN; BRENDA BR48550,BS374955
4. (24R,25R)-3alpha,7alpha,12alpha,24-Tetrahydroxy-5beta-cholestanoyl-CoA + NAD+ <=> 3alpha,7alpha,12alpha-Trihydroxy-5beta-24-oxocholestanoyl-CoA + NADH + H+
   enzyme:  (EC 1.1.1)
   note: natural substrates
   ids: KEGG R04812; MetaCyc RXN-9799
5. 3alpha,7alpha,12alpha-trihydroxy-5beta-cholanoyl-CoA + propanoyl-CoA = CoA + 3alpha,7alpha,12alpha-trihydroxy-24-oxo-5beta-cholestanoyl-CoA
   enzyme: acetyl-CoA C-acyltransferase (EC 2.3.1.16) [Homo sapiens HADHB, SCP2, ACAA1, ACAA2; Mus musculus Hadhb, Scp2, Acaa1a, Acaa1b, Acaa2; Saccharomyces cerevisiae S288C POT1; Escherichia coli K-12 fadA, fadI; Arabidopsis thaliana KAT1, PED1, KAT5; Bacillus subtilis subsp. subtilis str. 168 fadA]; propanoyl-CoA C-acyltransferase (EC 2.3.1.176) [Homo sapiens SCP2; Mus musculus Scp2]
   note: natural substrates
   ids: KEGG R03719; MetaCyc 2.3.1.176-RXN; SABIO-RK 3480; BRENDA BR48555
6. Propanoyl-CoA + Chenodeoxycholoyl-CoA <=> CoA + 3alpha,7alpha-Dihydroxy-5beta-24-oxocholestanoyl-CoA
   enzyme: propanoyl-CoA C-acyltransferase (EC 2.3.1.176) [Homo sapiens SCP2; Mus musculus Scp2]
   note: natural substrates
   ids: KEGG R04811
7. cholesterol + reduced acceptor + O2 = 25-hydroxycholesterol + acceptor + H2O
   enzyme: cholesterol 25-monooxygenase (EC 1.14.99.38) [Homo sapiens CH25H; Mus musculus Ch25h]
   note: natural substrates, generic
   ids: KEGG R07218; MetaCyc 1.14.99.38-RXN; BRENDA BR48560,BS375089
8. cholesterol + [reduced NADPH-hemoprotein reductase] + O2 = 7alpha-hydroxycholesterol + [oxidized NADPH-hemoprotein reductase] + H2O
   enzyme: cholesterol 7alpha-monooxygenase (EC 1.14.14.23) [Homo sapiens CYP7A1; Mus musculus Cyp7a1]
   note: natural substrates, generic, protein
   ids: KEGG R01463; BRENDA BR29138
9. cholesterol + [reduced NADPH-hemoprotein reductase] + O2 = (24S)-cholest-5-ene-3beta,24-diol + [oxidized NADPH-hemoprotein reductase] + H2O
   enzyme: cholesterol 24-hydroxylase (EC 1.14.14.25) [Homo sapiens CYP46A1; Mus musculus Cyp46a1]
   note: natural substrates, generic, protein
   ids: KEGG R07207; BRENDA BR48564
10. cholesterol + reduced adrenodoxin + H+ + O2 = 26-hydroxycholesterol + oxidized adrenodoxin + H2O
   enzyme: cholestanetriol 26-monooxygenase (EC 1.14.15.15) [Homo sapiens CYP27A1; Mus musculus Cyp27a1]
   note: natural substrates, protein
   ids: KEGG R08505; BRENDA BS386397
11. 5beta-cholestane-3alpha,7alpha,12alpha-triol + 2 reduced adrenodoxin + 2 H+ + O2 = (25R)-5beta-cholestane-3alpha,7alpha,12alpha,26-tetraol + 2 oxidized adrenodoxin + H2O
   enzyme: cholestanetriol 26-monooxygenase (EC 1.14.15.15) [Homo sapiens CYP27A1; Mus musculus Cyp27a1]; no enzyme assigned
   note: Requires ferrodoxin. Acts on |FRAME: CHOLESTEROL|, cholest-5-en-3α,7α-diol, 7α-hydroxycholest-4-en-3-one, 5β-cholestane-3α,7α-diol as well as |FRAME: 5-BETA-CHOLESTANE-3-ALPHA7-ALPHA12-ALP|. With cholesterol as well as 26-hydroxycholesterol, 24-hydroxy- and 25-hydroxycholesterol are also formed. With prolonged treatment, 26-hydroxycholesterol is converted into the corresponding 27-aldehyde and 27-oic acid.; natural substrates, generic
   ids: KEGG R04807; MetaCyc CHOLESTANETRIOL-26-MONOOXYGENASE-RXN; BRENDA BR50217,BS288576
12. (25R)-3alpha,7alpha,12alpha-trihydroxy-5beta-cholestan-26-al + 2 reduced adrenodoxin + 2 H+ + O2 = (25R)-3alpha,7alpha,12alpha-trihydroxy-5beta-cholestan-26-oate + 2 oxidized adrenodoxin + H2O
   enzyme: cholestanetriol 26-monooxygenase (EC 1.14.15.15) [Homo sapiens CYP27A1; Mus musculus Cyp27a1]; 3alpha,7alpha,12alpha-trihydroxycholestan-26-al 26-oxidoreductase (EC 1.2.1.40)
   note: natural substrates, generic
   ids: KEGG R08761; MetaCyc 1.2.1.40-RXN; BRENDA BR50219,BS387400
13. 5beta-cholestane-3alpha,7alpha-diol + reduced adrenodoxin + O2 = 5beta-cholestane-3alpha,7alpha,26-triol + oxidized adrenodoxin + H2O
   enzyme: cholestanetriol 26-monooxygenase (EC 1.14.15.15) [Homo sapiens CYP27A1; Mus musculus Cyp27a1]
   note: natural substrates, protein
   ids: KEGG R04806; BRENDA BS386164
14. ATP + (25R)-3alpha,7alpha-dihydroxy-5beta-cholestan-26-oate + CoA = AMP + diphosphate + (25R)-3alpha,7alpha-dihydroxy-5beta-cholestanoyl-CoA
   enzyme: 3alpha,7alpha-Dihydroxy-5beta-cholestanate-CoA ligase (EC 6.2.1.28); cholate-CoA ligase (EC 6.2.1.7) [Homo sapiens SLC27A2, SLC27A5; Mus musculus Slc27a2, Slc27a5]
   note: natural substrates
   ids: KEGG R04507,R08738; MetaCyc 6.2.1.28-RXN; BRENDA BR80,BS273
15. taurocholic acid + H2O = 3alpha,7alpha,12alpha-trihydroxy-5beta-cholanate + taurine
   enzyme: choloylglycine hydrolase (EC 3.5.1.24); chenodeoxycholoyltaurine hydrolase (EC 3.5.1.74)
   note: natural substrates
   ids: KEGG R02797; MetaCyc RXN-17385; SABIO-RK 2669; BRENDA BS140404
16. glycochenodeoxycholic acid + H2O = 3alpha,7alpha-dihydroxy-5beta-cholanate + Gly
   enzyme: choloylglycine hydrolase (EC 3.5.1.24)
   note: natural substrates
   ids: KEGG R03975; MetaCyc RXN-17388; BRENDA BS140405
17. 7alpha,12alpha-dihydroxy-4-cholesten-3-one + NADPH = 7alpha,12alpha-dihydroxy-5-beta-cholestan-3-one + NADP+
   enzyme: DELTA4-3-oxosteroid 5beta-reductase (EC 1.3.1.3) [Homo sapiens AKR1D1; Mus musculus Akr1d1; Arabidopsis thaliana VEP1]
   note: natural substrates
   ids: KEGG R04823; MetaCyc RXN-9794; SABIO-RK 4468; BRENDA BS258371
18. ATP + 3alpha,7alpha,12alpha-trihydroxy-5beta-cholestanate + CoA = AMP + diphosphate + 3alpha,7alpha,12alpha-trihydroxy-5beta-cholestanoyl-CoA
   enzyme: cholate-CoA ligase (EC 6.2.1.7) [Homo sapiens SLC27A2, SLC27A5; Mus musculus Slc27a2, Slc27a5]
   note: natural substrates
   ids: KEGG R04580,R08733; MetaCyc 6.2.1.29-RXN; SABIO-RK 4251; BRENDA BS363620
19. (25S)-trihydroxycoprostanoyl-CoA = (25R)-trihydroxycoprostanoyl-CoA
   enzyme: alpha-methylacyl-CoA racemase (EC 5.1.99.4) [Homo sapiens AMACR; Mus musculus Amacr]
   note: natural substrates
   ids: KEGG R08734; MetaCyc RXN-9797; SABIO-RK 10542; BRENDA BS390365
20. 7alpha-hydroxy-4-cholesten-3-one + NADPH = (5beta,7alpha)-7-hydroxycholestan-3-one + NADP+
   enzyme: DELTA4-3-oxosteroid 5beta-reductase (EC 1.3.1.3) [Homo sapiens AKR1D1; Mus musculus Akr1d1; Arabidopsis thaliana VEP1]
   note: natural substrates
   ids: KEGG R04817; MetaCyc RXN-9840; SABIO-RK 4465; BRENDA BS396107
21. cholest-5-ene-3beta,25-diol + [reduced NADPH-hemoprotein reductase] + O2 = cholest-5-ene-3beta,7alpha,25-triol + [oxidized NADPH-hemoprotein reductase] + H2O
   enzyme: 25/26-hydroxycholesterol 7alpha-hydroxylase (EC 1.14.14.29) [Homo sapiens CYP7B1; Mus musculus Cyp7b1]
   note: natural substrates, generic, protein
   ids: KEGG R07209; BRENDA BR48561
22. (24S)-cholest-5-ene-3beta,24-diol + [reduced NADPH-hemoprotein reductase] + O2 = (24S)-cholest-5-ene-3beta,7alpha,24-triol + [oxidized NADPH-hemoprotein reductase] + H2O
   enzyme: 24-hydroxycholesterol 7alpha-hydroxylase (EC 1.14.14.26) [Homo sapiens CYP39A1, CYP7A1, CYP7B1; Mus musculus Cyp39a1, Cyp7a1, Cyp7b1]
   note: natural substrates, generic, protein
   ids: KEGG R07208; BRENDA BR48563
23. 5beta-cholestane-3alpha,7alpha-diol + [reduced NADPH-hemoprotein reductase] + O2 = 5beta-cholestane-3alpha,7alpha,12alpha-triol + [oxidized NADPH-hemoprotein reductase] + H2O
   enzyme: 5beta-cholestane-3alpha,7alpha-diol 12alpha-hydroxylase (EC 1.14.14.139) [Homo sapiens CYP8B1; Mus musculus Cyp8b1]
   note: natural substrates, generic, protein
   ids: KEGG R07204; BRENDA BR48567
24. 7alpha-hydroxycholest-4-en-3-one + [reduced NADPH-hemoprotein reductase] + O2 = 7alpha,12alpha-dihydroxycholest-4-en-3-one + [oxidized NADPH-hemoprotein reductase] + H2O
   enzyme: 5beta-cholestane-3alpha,7alpha-diol 12alpha-hydroxylase (EC 1.14.14.139) [Homo sapiens CYP8B1; Mus musculus Cyp8b1]
   note: natural substrates, generic, protein
   ids: KEGG R04826; BRENDA BR53173
25. 7alpha,25-dihydroxycholesterol + NAD+ = 7alpha,25-dihydroxy-4-cholesten-3-one + NADH
   enzyme: 3beta-hydroxy-DELTA5-steroid dehydrogenase (EC 1.1.1.145) [Homo sapiens HSD3B1, HSD3B2; Mus musculus Hsd3b1, Hsd3b2, Hsd3b3, Hsd3b6]; cholest-5-ene-3beta,7alpha-diol 3beta-dehydrogenase (EC 1.1.1.181) [Homo sapiens HSD3B7; Mus musculus Hsd3b7]
   note: natural substrates
   ids: KEGG R08723; BRENDA BS257038
26. 3alpha,7alpha,12alpha-Trihydroxy-5beta-cholestane + NAD+ <=> 7alpha,12alpha-Dihydroxy-5beta-cholestan-3-one + NADH + H+
   enzyme: 3alpha-hydroxysteroid 3-dehydrogenase (Re-specific) (EC 1.1.1.213); 3alpha-hydroxysteroid 3-dehydrogenase (Si-specific) (EC 1.1.1.50)
   note: The enzyme acts on multiple 3α-hydroxysteroids. A-specific with respect to NAD+ or NADP+. cf. |FRAME: RXN-13688 "EC 1.1.1.50, 3α-hydroxysteroid 3-dehydrogenase (B-specific)"|.; natural substrates
   ids: KEGG R04824; MetaCyc RXN-9796_WOP
27. (25S)-3alpha,7alpha,12alpha-Trihydroxy-5beta-cholestan-26-oyl-CoA + Acceptor <=> (24E)-3alpha,7alpha,12alpha-Trihydroxy-5beta-cholest-24-enoyl-CoA + Reduced acceptor
   enzyme: 3alpha,7alpha,12alpha-trihydroxy-5beta-cholestanoyl-CoA 24-hydroxylase (EC 1.17.99.3);  (EC 1.3.99)
   note: branched-chain acyl-CoA oxidase uses oxygen [CPD:C00007] as the acceptor (similar to ec 1.3.3.6, R00388); natural substrates, generic
   ids: KEGG R08735; MetaCyc RXN-9798
28. 3alpha,7alpha-Dihydroxy-5beta-cholestane + NAD+ <=> 7alpha-Hydroxy-5beta-cholestan-3-one + NADH + H+
   enzyme: 3alpha-hydroxysteroid 3-dehydrogenase (Re-specific) (EC 1.1.1.213); 3alpha-hydroxysteroid 3-dehydrogenase (Si-specific) (EC 1.1.1.50)
   note: The enzyme acts on multiple 3α-hydroxysteroids. A-specific with respect to NAD+ or NADP+. cf. |FRAME: RXN-13688 "EC 1.1.1.50, 3α-hydroxysteroid 3-dehydrogenase (B-specific)"|.; natural substrates
   ids: KEGG R04818; MetaCyc RXN-9841_WOP; SABIO-RK 4466
29. 3alpha,7alpha,12alpha,26-Tetrahydroxy-5beta-cholestane <=> 5beta-Cyprinolsulfate
   enzyme: no enzyme assigned
   note: incomplete reaction; natural substrates
   ids: KEGG R04808
30. 3alpha,7alpha,12alpha,26-Tetrahydroxy-5beta-cholestane <=> 3alpha,7alpha,12alpha-Trihydroxy-5beta-cholestan-26-al
   enzyme: cholestanetriol 26-monooxygenase (EC 1.14.15.15) [Homo sapiens CYP27A1; Mus musculus Cyp27a1]
   note: sterol 27-hydroxylase; natural substrates
   ids: KEGG R08759
31. Cholest-5-ene-3beta,26-diol + [Reduced NADPH---hemoprotein reductase] + Oxygen <=> 7alpha,27-Dihydroxycholesterol + [Oxidized NADPH---hemoprotein reductase] + H2O
   enzyme: cholesterol 7alpha-monooxygenase (EC 1.14.14.23) [Homo sapiens CYP7A1; Mus musculus Cyp7a1]; 25/26-hydroxycholesterol 7alpha-hydroxylase (EC 1.14.14.29) [Homo sapiens CYP7B1; Mus musculus Cyp7b1]
   note: natural substrates, generic, protein
   ids: KEGG R07372
32. Cholest-5-ene-3beta,26-diol + 2 Oxygen + 2 NADPH + 2 H+ <=> 3beta-Hydroxy-5-cholestenoate + 2 NADP+ + 3 H2O
   enzyme: no enzyme assigned
   note: intermediate (26-aldehyde); natural substrates
   ids: KEGG R08726
33. 7alpha,26-Dihydroxy-4-cholesten-3-one + 2 Oxygen + 2 NADPH + 2 H+ <=> 7alpha-Hydroxy-3-oxo-4-cholestenoate + 2 NADP+ + 3 H2O
   enzyme: no enzyme assigned
   note: intermediate (26-aldehyde); natural substrates
   ids: KEGG R08725
34. 3beta-Hydroxy-5-cholestenoate + Oxygen + NADPH + H+ <=> 3beta,7alpha-Dihydroxy-5-cholestenoate + NADP+ + H2O
   enzyme: 25/26-hydroxycholesterol 7alpha-hydroxylase (EC 1.14.14.29) [Homo sapiens CYP7B1; Mus musculus Cyp7b1]
   note: natural substrates
   ids: KEGG R08727
35. 3alpha,7alpha-Dihydroxy-5beta-cholestan-26-al + Oxygen + 2 H+ + 2 Reduced adrenal ferredoxin <=> 3alpha,7alpha-Dihydroxy-5beta-cholestanate + H2O + 2 Oxidized adrenal ferredoxin
   enzyme: cholestanetriol 26-monooxygenase (EC 1.14.15.15) [Homo sapiens CYP27A1; Mus musculus Cyp27a1]
   note: natural substrates, protein
   ids: KEGG R08760
36. 3alpha,7alpha,26-Trihydroxy-5beta-cholestane <=> 3alpha,7alpha-Dihydroxy-5beta-cholestan-26-al
   enzyme: cholestanetriol 26-monooxygenase (EC 1.14.15.15) [Homo sapiens CYP27A1; Mus musculus Cyp27a1]
   note: sterol 27-hydroxylase; natural substrates
   ids: KEGG R08758
37. ATP + chenodeoxycholate + CoA = AMP + diphosphate + chenodeoxycholoyl-CoA
   enzyme: cholate-CoA ligase (EC 6.2.1.7) [Homo sapiens SLC27A2, SLC27A5; Mus musculus Slc27a2, Slc27a5]
   note: natural substrates
   ids: KEGG R08743; MetaCyc RXN-17398; BRENDA BS345
38. choloyl-CoA + taurine = CoA + taurocholate
   enzyme: bile acid-CoA:amino acid N-acyltransferase (EC 2.3.1.65) [Homo sapiens BAAT; Mus musculus Baat]
   note: natural substrates
   ids: KEGG R03720; MetaCyc RXN-9800; SABIO-RK 3481; BRENDA BS321166
39. chenodeoxycholoyl-CoA + taurine = CoA + taurochenodeoxycholate
   enzyme: bile acid-CoA:amino acid N-acyltransferase (EC 2.3.1.65) [Homo sapiens BAAT; Mus musculus Baat]
   note: natural substrates
   ids: KEGG R08745; MetaCyc RXN-9852; SABIO-RK 10188; BRENDA BS321176
40. (25S)-3alpha,7alpha-Dihydroxy-5beta-cholestanoyl-CoA + Acceptor <=> (24E)-3alpha,7alpha-Dihydroxy-5beta-cholest-24-enoyl-CoA + Reduced acceptor
   enzyme: no enzyme assigned; 3alpha,7alpha,12alpha-trihydroxy-5beta-cholestanoyl-CoA 24-hydroxylase (EC 1.17.99.3)
   note: branched-chain acyl-CoA oxidase uses oxygen [CPD:C00007] as the acceptor (similar to ec 1.3.3.6, R00388); natural substrates, generic
   ids: KEGG R08740; MetaCyc RXN-9846
41. (25R)-3alpha,7alpha-Dihydroxy-5beta-cholestanoyl-CoA <=> (25S)-3alpha,7alpha-Dihydroxy-5beta-cholestanoyl-CoA
   enzyme: alpha-methylacyl-CoA racemase (EC 5.1.99.4) [Homo sapiens AMACR; Mus musculus Amacr]
   note: natural substrates
   ids: KEGG R08739; MetaCyc RXN-9845
42. (24S)-Cholest-5-ene-3beta,7alpha,24-triol + NAD+ <=> 7alpha,24-Dihydroxy-4-cholesten-3-one + NADH + H+
   enzyme: cholest-5-ene-3beta,7alpha-diol 3beta-dehydrogenase (EC 1.1.1.181) [Homo sapiens HSD3B7; Mus musculus Hsd3b7]
   note: natural substrates
   ids: KEGG R08721
43. 7alpha,12alpha-dihydroxy-5beta-cholestan-3-one + NADPH + H+ = 5beta-cholestane-3alpha,7alpha,12alpha-triol + NADP+
   enzyme: 3alpha-hydroxysteroid 3-dehydrogenase (Re-specific) (EC 1.1.1.213); 3alpha-hydroxysteroid 3-dehydrogenase (Si-specific) (EC 1.1.1.50)
   note: The enzyme acts on multiple 3α-hydroxysteroids. A-specific with respect to NAD+ or NADP+. cf. |FRAME: RXN-13688 "EC 1.1.1.50, 3α-hydroxysteroid 3-dehydrogenase (B-specific)"|.; natural substrates
   ids: KEGG R04825; MetaCyc RXN-9796; SABIO-RK 4470; BRENDA BS422687
44. 7alpha-hydroxy-5beta-cholestan-3-one + NADPH + H+ = 5beta-cholestane-3alpha,7alpha-diol + NADP+
   enzyme: 3alpha-hydroxysteroid 3-dehydrogenase (Re-specific) (EC 1.1.1.213); 3alpha-hydroxysteroid 3-dehydrogenase (Si-specific) (EC 1.1.1.50)
   note: The enzyme acts on multiple 3α-hydroxysteroids. A-specific with respect to NAD+ or NADP+. cf. |FRAME: RXN-13688 "EC 1.1.1.50, 3α-hydroxysteroid 3-dehydrogenase (B-specific)"|.; natural substrates
   ids: KEGG R04819; MetaCyc RXN-9841; SABIO-RK 4467; BRENDA BS422688
45. 7alpha,27-dihydroxycholesterol + NAD+ = 7alpha,27-dihydroxy-4-cholesten-3-one + NADH
   enzyme: 3beta-hydroxy-DELTA5-steroid dehydrogenase (EC 1.1.1.145) [Homo sapiens HSD3B1, HSD3B2; Mus musculus Hsd3b1, Hsd3b2, Hsd3b3, Hsd3b6]; cholest-5-ene-3beta,7alpha-diol 3beta-dehydrogenase (EC 1.1.1.181) [Homo sapiens HSD3B7; Mus musculus Hsd3b7]
   note: natural substrates
   ids: KEGG R08724; BRENDA BS257039
46. 3beta,7alpha-Dihydroxy-5-cholestenoate + NAD+ <=> 7alpha-Hydroxy-3-oxo-4-cholestenoate + NADH + H+
   enzyme: cholest-5-ene-3beta,7alpha-diol 3beta-dehydrogenase (EC 1.1.1.181) [Homo sapiens HSD3B7; Mus musculus Hsd3b7]
   note: natural substrates
   ids: KEGG R08728
47. chenodeoxycholoyl-CoA + glycine = CoA + glycochenodeoxycholate
   enzyme: bile acid-CoA:amino acid N-acyltransferase (EC 2.3.1.65) [Homo sapiens BAAT; Mus musculus Baat]
   note: natural substrates
   ids: KEGG R08744; MetaCyc RXN-9851; SABIO-RK 10196; BRENDA BS321175
48. chenodeoxycholoyl-CoA + H2O = CoA + chenodeoxycholoate
   enzyme: palmitoyl-CoA hydrolase (EC 3.1.2.2) [Homo sapiens ACOT11, ACOT13, ACOT1, ACOT2, ACOT4, ACOT8, ACOT9, BAAT, ACOT7, MBLAC2, PLA2G6, PPT1; Mus musculus Acot11, Acot13, Acot1, Acot2, Acot3, Acot5, Acot8, Acot9, Baat, Acot7, Mblac2, Pla2g6; Saccharomyces cerevisiae S288C TES1; Escherichia coli K-12 tesA; Arabidopsis thaliana ACH2]; acyl-CoA hydrolase (EC 3.1.2.20) [Saccharomyces cerevisiae S288C ATF1; Escherichia coli K-12 tesB, yigI; Arabidopsis thaliana CNTE1, ACH2]; choloyl-CoA hydrolase (EC 3.1.2.27) [Homo sapiens ACOT8, BAAT; Mus musculus Acot8, Baat]
   note: natural substrates
   ids: KEGG R03974; MetaCyc RXN-14289; SABIO-RK 13309; BRENDA BS360780
49. (24E)-3alpha,7alpha-Dihydroxy-5beta-cholest-24-enoyl-CoA + H2O <=> (24R,25R)-3alpha,7alpha,24-Trihydroxy-5beta-cholestanoyl-CoA
   enzyme: 3alpha,7alpha,12alpha-trihydroxy-5beta-cholest-24-enoyl-CoA hydratase (EC 4.2.1.107) [Homo sapiens HSD17B4; Mus musculus Hsd17b4]
   note: natural substrates
   ids: KEGG R04809; MetaCyc RXN-9847
50. (24R,25R)-3alpha,7alpha,24-Trihydroxy-5beta-cholestanoyl-CoA + NAD+ <=> 3alpha,7alpha-Dihydroxy-5beta-24-oxocholestanoyl-CoA + NADH + H+
   enzyme:  (EC 1.1.1)
   note: natural substrates
   ids: KEGG R04810
51. glycocholate + H2O = cholate + glycine
   enzyme: choloylglycine hydrolase (EC 3.5.1.24)
   note: natural substrates
   ids: KEGG R05835; MetaCyc CHOLOYLGLYCINE-HYDROLASE-RXN; SABIO-RK 5426; BRENDA BR22684
52. choloyl-CoA + glycine = CoA + glycocholate
   enzyme: bile acid-CoA:amino acid N-acyltransferase (EC 2.3.1.65) [Homo sapiens BAAT; Mus musculus Baat]
   note: natural substrates
   ids: KEGG R03718; MetaCyc GLYCINE-N-CHOLOYLTRANSFERASE-RXN; SABIO-RK 3479; BRENDA BR44066
53. choloyl-CoA + H2O = cholate + CoA
   enzyme: bile acid CoA-transferase (EC 2.8.3.25); palmitoyl-CoA hydrolase (EC 3.1.2.2) [Homo sapiens ACOT11, ACOT13, ACOT1, ACOT2, ACOT4, ACOT8, ACOT9, BAAT, ACOT7, MBLAC2, PLA2G6, PPT1; Mus musculus Acot11, Acot13, Acot1, Acot2, Acot3, Acot5, Acot8, Acot9, Baat, Acot7, Mblac2, Pla2g6; Saccharomyces cerevisiae S288C TES1; Escherichia coli K-12 tesA; Arabidopsis thaliana ACH2]; acyl-CoA hydrolase (EC 3.1.2.20) [Saccharomyces cerevisiae S288C ATF1; Escherichia coli K-12 tesB, yigI; Arabidopsis thaliana CNTE1, ACH2]; choloyl-CoA hydrolase (EC 3.1.2.27) [Homo sapiens ACOT8, BAAT; Mus musculus Acot8, Baat]
   note: natural substrates
   ids: KEGG R07296; MetaCyc 3.1.2.27-RXN; SABIO-RK 8638; BRENDA BR48553
54. ATP + cholate + CoA = AMP + diphosphate + choloyl-CoA
   enzyme: cholate-CoA ligase (EC 6.2.1.7) [Homo sapiens SLC27A2, SLC27A5; Mus musculus Slc27a2, Slc27a5]
   note: natural substrates
   ids: KEGG R02794; MetaCyc CHOLATE--COA-LIGASE-RXN; BRENDA BR90
Gene names in square brackets are Swiss-Prot proteins with that EC number.